MNXR143951: 5'-demethoxy-6-methoxypodophyllotoxin glucosyltransferase

Reaction: UDP + 5'-demethoxy-6-methoxypodophyllotoxin 7-glucoside + H(+) = UDP-alpha-D-glucose + 5'-demethoxy-6-methoxypodophyllotoxin
Mass and charge balanced.
EC numbers: 2.4.1

The same reaction in each source database:
- MetaCyc RXN-15493 (5'-demethoxy-6-methoxypodophyllotoxin glucosyltransferase): UDP-alpha-D-glucose + 5'-demethoxy-6-methoxypodophyllotoxin => 5'-demethoxy-6-methoxypodophyllotoxin 7-glucoside + UDP + H+
- ModelSEED rxn41891 (5'-demethoxy-6-methoxypodophyllotoxin glucosyltransferase): UDP-glucose + 5'-demethoxy-6-methoxypodophyllotoxin = UDP + 5'-demethoxy-6-methoxypodophyllotoxin 7-glucoside
